MNXR189054: Chenodeoxycholate:CoA ligase (AMP-forming) Bile acid biosynthesis

Reaction: chenodeoxycholoyl-CoA (MNXM1103837) + diphosphate (MNXM11) + AMP (MNXM728294) = ATP (MNXM3) + chenodeoxycholate (MNXM727182) + CoA (MNXM727276)
Mass and charge balanced.
Compounds:
- chenodeoxycholoyl-CoA (MNXM1103837; chebi:62989), C45H70N7O19P3S, charge -4, SMILES C[C@H](CCC(=O)SCCNC(=O)CCNC(=O)[C@H](O)C(C)(C)COP(=O)([O-])OP(=O)([O-])OC[C@H]1O[C@@H](N2C=NC3=C2N=CN=C3N)[C@H](O)[C@@H]1OP(=O)([O-])[O-])[C@H]1CC[C@H]2[C@@H]3[C@H](O)C[C@@H]4C[C@H](O)CC[C@]4(C)[C@H]3CC[C@]12C
- diphosphate (MNXM11; chebi:33019), HO7P2, charge -3, SMILES [H]OP(=O)([O-])OP(=O)([O-])[O-]
- AMP (MNXM728294; chebi:456215), C10H12N5O7P, charge -2, SMILES NC1=NC=NC2=C1N=CN2[C@@H]1O[C@H](COP(=O)([O-])[O-])[C@@H](O)[C@H]1O
- ATP (MNXM3; chebi:30616), C10H12N5O13P3, charge -4, SMILES NC1=NC=NC2=C1N=CN2[C@@H]1O[C@H](COP(=O)([O-])OP(=O)([O-])OP(=O)([O-])[O-])[C@@H](O)[C@H]1O
- chenodeoxycholate (MNXM727182; chebi:36234), C24H39O4, charge -1, SMILES C[C@H](CCC(=O)[O-])[C@H]1CC[C@H]2[C@@H]3[C@H](O)C[C@@H]4C[C@H](O)CC[C@]4(C)[C@H]3CC[C@]12C
- CoA (MNXM727276; chebi:57287), C21H32N7O16P3S, charge -4, SMILES CC(C)(COP(=O)([O-])OP(=O)([O-])OC[C@H]1O[C@@H](N2C=NC3=C2N=CN=C3N)[C@H](O)[C@@H]1OP(=O)([O-])[O-])[C@@H](O)C(=O)NCCC(=O)NCCS
EC numbers: 6.2.1.3 (long-chain-fatty-acid--CoA ligase); 6.2.1.7 (cholate--CoA ligase)

The same reaction in each source database:
- BiGG r0650 (Chenodeoxycholate:CoA ligase (AMP-forming) Bile acid biosynthesis): AMP C10H12N5O7P + Diphosphate + Chenodeoxycholoyl coenzyme a = Coenzyme A + ATP C10H12N5O13P3 + Chenodeoxycholate
- BiGG r0651 (Chenodeoxycholate:CoA ligase (AMP-forming) Bile acid biosynthesis): AMP C10H12N5O7P + Diphosphate + Chenodeoxycholoyl coenzyme a = ATP C10H12N5O13P3 + Coenzyme A + Chenodeoxycholate
- KEGG R08743 (chenodeoxycholate:CoA ligase (AMP-forming)): Chenodeoxycholoyl-CoA + AMP + Diphosphate <=> Chenodeoxycholate + CoA + ATP
- MetaCyc RXN-17398: ATP + chenodeoxycholate + coenzyme A => AMP + diphosphate + chenodeoxycholoyl-CoA
- Rhea 43764: chenodeoxycholate + ATP + CoA = chenodeoxycholoyl-CoA + AMP + diphosphate
- ModelSEED rxn02794 (chenodeoxycholate:CoA ligase (AMP-forming); Chenodeoxycholate:CoA ligase (AMP-forming); R08743): ATP + CoA + Chenodiol = PPi + AMP + H+ + Chenodeoxycholoyl-CoA
- VMH BICoAL2: ATP + Coenzyme A + chenodeoxycholate => Diphosphate + AMP + chenodeoxycholoyl coenzyme a
- VMH r0650: ATP + Coenzyme A + chenodeoxycholate => AMP + Diphosphate + chenodeoxycholoyl coenzyme a
- VMH r0651: ATP + Coenzyme A + chenodeoxycholate => AMP + Diphosphate + chenodeoxycholoyl coenzyme a
